D-Glc-NAc--Glycoproteins (cpd36504) in ModelSEED biochemistry

formula C11H18N2O7R3, charge 1; SMILES *[NH2+][C@H](C(*)=O)C(*)O[C@@H]1O[C@H](CO)[C@@H](O)[C@H](O)[C@H]1NC(C)=O

Synonyms: N-acetyl-D-glucosaminyl-polypeptide; N-acetyl-D-glucosamine-alpha-[glycoprotein]; N-acetyl-D-glucosamoglycan; N-acetyl-beta-D-glucosaminyl-[glycoprotein]; N-acetyl-beta-D-glucosaminyl-glycopeptide; a [protein] N-acetyl-beta-D-glucosaminy-(L-serine/L-threonine); an N-acetyl-D-glucosaminyl-R; an N-acetyl-beta-D-glucosaminyl-[glycoprotein]

MetaCyc D-Glc-NAc--Glycoproteins

Formed in:
- UDP-N-acetylglucosamine + Glycoprotein-L-serine-or-L-threonine <=> UDP + H+ + D-Glc-NAc--Glycoproteins (rxn45440)
- UDP-N-acetylglucosamine + Protein-L-serine-or-L-threonine <=> UDP + H+ + D-Glc-NAc--Glycoproteins (rxn60387)
Consumed in:
- H2O + D-Glc-NAc--Glycoproteins <=> N-acetyl-alpha-D-glucosamine + Glycoprotein-L-serine-or-L-threonine (rxn40663, EC 3.2.1.169)
- H2O + D-Glc-NAc--Glycoproteins <=> N-Acetyl-D-glucosamine + Protein-L-serine-or-L-threonine (rxn59001)